TROAP: innate immunity interactions
Curated in InnateDB. Organism: Homo sapiens.

- Complex of 14 interactors (physical association). anti tag coimmunoprecipitation, epithelial cell, embryonic kidney cell line, PMID 22792062
- TRIM23 interacts with TROAP (physical association). two hybrid, PMID 25416956
- TROAP interacts with ELAVL1 (physical association; TROAP rna). anti bait coimmunoprecipitation, epithelial cell, cervical cancer cell line, PMID 19322201